MM13902 (cpd08561) in ModelSEED biochemistry

formula C13H14N2O8S2, charge -2, mass 390.0; SMILES CC(=O)N/C=C/SC1=C(C(=O)[O-])N2C(=O)[C@@H]([C@H](C)OS(=O)(=O)[O-])[C@H]2C1; InChIKey FQQFFZPBGYGDSX-NJFHWYBASA-L

Synonyms: Epithienamycin E

KEGG C11755

Formed in:
- O2 + 2-Oxoglutarate + Epithienamycin F => H2O + CO2 + Succinate + MM13902 (rxn40472)
Consumed in:
- O2 + 2-Oxoglutarate + MM13902 => CO2 + Succinate + MM 4550 (rxn40473)